Current and emerging therapeutic strategies for patients with AD or schizophrenia, emphasizing the role of personalized medicine
The Inflammatory Nexus: Unraveling Shared Pathways and Promising Treatments in Alzheimer’s Disease and Schizophrenia. Aurelio Pio Russo, et al. Int J Mol Sci. 2025 Jul;26(13). PMC12250212, F3

Schematic overview of current and emerging therapeutic strategies for patients with AD or schizophrenia, emphasizing the role of personalized medicine. The diagram is divided into two main sections. The upper section (blue and peach boxes) summarizes established and experimental treatments for AD and schizophrenia. On the left (blue), cholinesterase inhibitors are shown to enhance cholinergic transmission and provide symptomatic relief in AD, while antipsychotics block dopamine D2 receptors to alleviate positive symptoms in schizophrenia, with limited efficacy for cognitive and negative symptoms. The right side (peach) highlights emerging molecular targets, including mTOR and SYK pathways. mTOR inhibition aims to restore autophagy and promote amyloid and tau clearance, while SYK regulates microglial phagocytosis; its overactivation, especially via the S100B-RAGE axis, can trigger neuroinflammation. The lower section (green) illustrates a personalized medicine approach. It begins with consideration of glutamate excitotoxicity, which refers to neuronal damage caused by the excessive activation of glutamate receptors, primarily NMDARs, leading to pathological calcium influx, oxidative stress, and cell death. This is a central mechanism involved in neurodegeneration in AD and contributes to synaptic dysfunction in Schizophrenia. NMDAR antagonists and modulators are agents that selectively inhibit the activity of NMDARs, which are critical for synaptic plasticity, learning, and memory, but are involved in excitotoxic neuronal injury when excessively activated. Genomic and biomarker assessment is performed to identify the patient’s molecular profile, guiding therapy selection. Potential targeted treatments include mTOR inhibitors, RAGE inhibitors, metformin, and anti-inflammatory agents. The goal is to optimize patient care by tailoring interventions to individual molecular characteristics
